Type: protein
Organism: Homo sapiens

Curated causal relations that act on it:
- TP53 (Cellular tumor antigen p53) increases the expression of [this protein] by transcriptional regulation (indirect).
  Evidence (PMID 26469958; Homo sapiens): In this study, we provided evidence that p53 induces the expression of a group of enzymes of the MVA pathway including 3'-hydroxy-3'-methylglutaryl-coenzyme A reductase, MVA kinase, farnesyl diphosphate synthase and farnesyl diphosphate farnesyl transferase 1, in the human glioblastoma multiforme cell line, U343 cells, and in normal human astrocytes, NHAs.

Regulated entity: FNTB
Identifier: P49356
Protein name: Protein farnesyltransferase subunit beta